Network: TGFA-EGFR-PLCG-PKC signaling pathway
KEGG network element N00227, Homo sapiens
Type: Reference

Definition
TGFA -> EGFR -> PLCG -> IP3 -> (Ca2+,DAG) -> PKC -> ELK1

Steps
Step 1: TGFA activates EGFR.
Step 2: EGFR activates PLCG (PLCG1, PLCG2).
Step 3: PLCG leads to IP3 (D-myo-Inositol 1, 4, 5-trisphosphate).
Step 4: IP3 leads to (Ca2+,DAG) (Calcium cation, Diacylglycerol).
Step 5: (Ca2+,DAG) activates PKC (PRKCA, PRKCB, PRKCG).
Step 6: PKC activates ELK1.

Metabolites
D-myo-Inositol 1,4,5-trisphosphate (C01245)
Calcium cation (C00076)
Diacylglycerol (C00165)

Genes
TGFA; transforming growth factor alpha (GeneID 7039)
EGFR; epidermal growth factor receptor (GeneID 1956)
PLCG1; phospholipase C gamma 1 (GeneID 5335)
PLCG2; phospholipase C gamma 2 (GeneID 5336)
PRKCA; protein kinase C alpha (GeneID 5578)
PRKCB; protein kinase C beta (GeneID 5579)
PRKCG; protein kinase C gamma (GeneID 5582)
ELK1; ELK1, ETS transcription factor (GeneID 2002)

Network maps
Hepatocellular carcinoma (nt06263)
Calcium signaling (cancer) (nt06220)

Pathways
Calcium signaling pathway (hsa04020)

References
Mascia F et al. The black box illuminated: signals and signaling. J Invest Dermatol 132:811-9 (2012) doi:10.1038/jid.2011.406
Lemmon MA and Schlessinger J. Cell signaling by receptor tyrosine kinases. Cell 141:1117-34 (2010) doi:10.1016/j.cell.2010.06.011
Chong CR and Janne PA. The quest to overcome resistance to EGFR-targeted therapies in cancer. Nat Med 19:1389-400 (2013) doi:10.1038/nm.3388
